Ortholog: sphingomyelin phosphodiesterase D
KEGG ortholog K01123
Symbol: SMaseD
EC: 3.1.4.41

[Reactions catalysed]
* Sphingomyelin + H2O <=> Choline + Ceramide 1-phosphate (R02542)

[Pathways]
* Sphingolipid metabolism (map00600)
* Metabolic pathways (map01100)

[Functional classification]
* Enzymes > 3. Hydrolases > 3.1  Acting on ester bonds > 3.1.4  Phosphoric-diester hydrolases > 3.1.4.41  sphingomyelin phosphodiesterase D

[Cross-references]
* GO: 0050290

[References]
* Dias-Lopes C et al. Identification of new sphingomyelinases D in pathogenic fungi and other pathogenic organisms. PLoS One 8:e79240 (2013) PMID:24223912
